HMGCL (Homo sapiens): relations recorded in HumanCyc
The pairs below are inferred automatically from reactions and complexes. Any citations are for those, not for the pair itself.

HMGCL catalyses a step that precedes the step catalysed by AACS [PMID 8027038]; AANAT [PMID 8027038, 10722724, 13084583]; ACAA1 [PMID 7649996, 7775433, 7923814, 8027038, 9568246, 9862787 and 7 more]; ACACA [PMID 8027038, 20952656]; ACACB [PMID 8027038, 10677481, 11129331, 20952656]; ACOT12 [PMID 8027038]; CHAT [PMID 8027038]; CLYBL [PMID 8027038, 24334609]; CRAT [PMID 3759988, 7829107, 8027038, 11111079, 11129331, 12526798]; DLAT [PMID 2198287, 8027038]; GCAT [PMID 8027038, 10712613, 11129331]; GNPNAT1 [PMID 8027038]; HGSNAT [PMID 8027038]; LPCAT1 [PMID 8027038]; LPCAT2 [PMID 8027038]; LRAT [PMID 8027038]; NAA20 [PMID 8027038, 18570629]; NAA25 [PMID 8027038, 18570629]; NAGS [PMID 7126172, 8027038, 8440722, 8898873, 11129331, 12459178 and 2 more]; NAT1 [PMID 8027038]; NAT2 [PMID 8027038]; NAT8 [PMID 8027038]; OXCT1 [PMID 6016620, 8027038, 8440722, 8751852, 10964512, 11129331 and 1 more]; SAT1 [PMID 7873553, 8027038]; SAT2 [PMID 8027038].
HMGCL catalyses a step that precedes the step catalysed by SLC33A1 [PMID 8027038].